Glycolysis in Haloquadratum walsbyi (strain DSM 16790 / HBSQ001)

Class: Carbohydrate degradation

Sub-pathway: D-glyceraldehyde 3-phosphate and glycerone phosphate from D-glucose
Step 2 of 4: Probable glucose-6-phosphate isomerase, gene pgi (HQ_3101A), UniProt Q18FQ4, EC 5.3.1.9
  alpha-D-glucose 6-phosphate = beta-D-fructose 6-phosphate [RHEA:11816]
  Location: Cytoplasm
  Evidence for the pathway: by sequence model

Sub-pathway: pyruvate from D-glyceraldehyde 3-phosphate
Step 3 of 5: 2,3-bisphosphoglycerate-independent phosphoglycerate mutase, gene gpmI (HQ_2781A), UniProt Q18GK9, EC 5.4.2.12
  (2R)-2-phosphoglycerate = (2R)-3-phosphoglycerate [RHEA:15901]
  Cofactors: Mn(2+)
  Evidence for the pathway: by sequence model
Step 4 of 5: Enolase, gene eno (HQ_2935A), UniProt Q18G62, EC 4.2.1.11
  (2R)-2-phosphoglycerate = phosphoenolpyruvate + H2O [RHEA:10164]
  Cofactors: Mg(2+)
  Location: Cytoplasm. Secreted. Cell surface
  Function: Catalyzes the reversible conversion of 2-phosphoglycerate (2-PG) into phosphoenolpyruvate (PEP). It is essential for the degradation of carbohydrates via glycolysis.
  Evidence for the pathway: by sequence model
